Complex: TRAF3IP1-TUBB complex
Species: Homo sapiens
Database: CORUM
Description: MIP-T3 (microtubule-interacting protein associated with TRAF3, TRAF3IP1) is a novel inhibitor of IL-13 signaling as an IL-13R1-binding protein. It was found to interact with tubulin TUBB. The interaction of MIP-T3 with both actin filaments and microtubule suggested that MIP-T3 may play an important role in regulation of cytoskeleton dynamics in cells (PMID: 20391533).
Synonyms: MIPT3-TUBB complex
Functions: signal transduction; interleukin-13 binding; beta-tubulin binding
Cell line: HEK293 cells, human squamous carcinoma HSC-2 cells
Purification: coimmunoprecipitation; western blot; confocal microscopy
Reference: PMID 20391533

Subunits (2):
- TUBB (tubulin beta class I): Tubulin beta chain
- IFT54 (intraflagellar transport 54): TRAF3-interacting protein 1
